Pathway figure: Sphingolipid metabolism in cancer signalling and therapy
Paper: Sphingolipid metabolism in cancer signalling and therapy. Besim Ogretmen. Nat Rev Cancer. ;18(1):33-50. PMC5818153, F1
Possible Homo sapiens genes, matched automatically to the figure's text: SPTLC1, CERS6, CERS2, CERS3, CERS1, CERS4, CERS5, SMPD1, DES, SMS, PC, CERK, SPHK1, SPHK2

Caption: Ceramide is the central molecule in sphingolipid metabolism and can be synthesized de novo (dark blue boxes) by the functions of serine palmitoyl-transferase (SPT), 3-ketosphinganine reductase, (dihydro)ceramide synthases (CERS1–6) and dihydroceramide desaturase (DES). Ceramide can also be generated by the hydrolysis of complex sphingolipids such as sphingomyelin (SM) by the action of sphingomyelinases (SMases) (purple box). Conversion of sphingosine to ceramide is catalysed by the salvage pathway (red boxes) via CERS1–6, the same enzymes involved in de novo ceramide synthesis. Ceramide is metabolized to generate sphingosine-1-phosphate (S1P) by the functions of ceramidases (CDases) and sphingosine kinase 1 (SPHK1) and SPHK2. S1P is further hydrolysed by S1P lyase to exit the sphingolipid metabolic cycle. The metabolism of ceramide to generate complex sphingolipids such as glycosphingolipids or gangliosides requires the synthesis of glucosylceramide (GlcCer) by glucosylceramide synthase (GCS) (green box), which is a precursor for the synthesis of complex sphingolipids (dotted arrows). Sphingomyelin synthase (SMS) enzymes convert ceramide to SM via insertion of a choline moiety into ceramide as a head group using phosphatidylcholine (PC) as a donor, yielding free diacylglycerol (DAG), and ceramide kinase (CERK) converts ceramide to ceramide-1-phosphate (C1P) (orange boxes). Ceramide is hydrolysed by CDases, including acid ceramidase (AC), to release free fatty acids and sphingosine. Ceramide can be synthesized by the hydrolysis of SM by SMases, including acid sphingomyelinase (ASMase; encoded by SMPD1). Mutations in enzymes involved in sphingolipid metabolism have been associated with various lysosomal storage disorders (grey boxes), including Farber, Gaucher, Niemann–Pick and Krabbe diseases. Patients with Gaucher disease have increased susceptibility to the development of cancer, such as myeloma. Mutations in the genes encoding SPT subunits, such as SPTLC1, are associated with hereditary sensory neuropathy type I (REF. ). GCDase, galactosylceramidase; GlcCDase, glucosylceramidase; SGPP, S1P phosphatase.
